Organism: Syntrophomonas wolfei subsp. wolfei (strain DSM 2245B / Goettingen)

Sub-pathway: glycine from L-serine
Step 1 of 1: Serine hydroxymethyltransferase, gene glyA (Swol_2392), UniProt Q0AUC3, EC 2.1.2.1
  (6R)-5,10-methylene-5,6,7,8-tetrahydrofolate + glycine + H2O = (6S)-5,6,7,8-tetrahydrofolate + L-serine [RHEA:15481]
  Cofactors: pyridoxal 5'-phosphate
  Location: Cytoplasm
  Evidence for the pathway: by sequence model

Pathway: glycine biosynthesis (amino-acid biosynthesis) in Syntrophomonas wolfei subsp. wolfei (strain DSM 2245B / Goettingen).
